MNXR145728: N-methyl-L-amino-acid oxidase

Reaction: formaldehyde (MNXM1364673) + H2O2 (MNXM732620) + L-tryptophan (MNXM741553) = N(alpha)-methyl-L-tryptophan (MNXM733782) + O2 (MNXM735438) + H2O (WATER)
Mass and charge balanced.
Compounds:
- formaldehyde (MNXM1364673; chebi:16842), CH2O, charge 0, SMILES [H]C([H])=O
- H2O2 (MNXM732620; chebi:16240), H2O2, charge 0, SMILES [H]OO[H]
- L-tryptophan (MNXM741553; chebi:57912), C11H12N2O2, charge 0, SMILES [NH3+][C@@H](CC1=CNC2=C1C=CC=C2)C(=O)[O-]
- N(alpha)-methyl-L-tryptophan (MNXM733782; chebi:57283), C12H14N2O2, charge 0, SMILES C[NH2+][C@@H](CC1=CNC2=C1C=CC=C2)C(=O)[O-]
- O2 (MNXM735438; chebi:15379), O2, charge 0, SMILES O=O
- H2O (WATER; mnx:WATER), H2O, charge 0, SMILES [H]O[H]
EC numbers: 1.5.3; 1.5.3.2 (N-methyl-L-amino-acid oxidase)

The same reaction in each source database:
- MetaCyc RXN0-301: dioxygen + H2O + N-methyl-L-tryptophan => hydrogen peroxide + formaldehyde + L-tryptophan
- Rhea 28006: N(alpha)-methyl-L-tryptophan + O2 + H2O = L-tryptophan + formaldehyde + H2O2
- SABIO-RK 7294: H2O + O2 + N-Methyl-L-tryptophan = L-Tryptophan + H2O2 + Formaldehyde
- ModelSEED rxn43012: H2O + O2 + Abrine = H2O2 + Formaldehyde + L-Tryptophan
